Organism: Buchnera aphidicola subsp. Uroleucon sonchi

Sub-pathway: L-leucine from 3-methyl-2-oxobutanoate
Step 1 of 4: 2-isopropylmalate synthase, gene leuA, UniProt Q9EVI8, EC 2.3.3.13
  3-methyl-2-oxobutanoate + acetyl-CoA + H2O = (2S)-2-isopropylmalate + CoA + H(+) [RHEA:21524]
  Cofactors: Mn(2+)
  Location: Cytoplasm
  Evidence for the pathway: by sequence model
Step 2 of 4: 3-isopropylmalate dehydratase large subunit, gene leuC, UniProt Q9EVI6, EC 4.2.1.33
  (2R,3S)-3-isopropylmalate = (2S)-2-isopropylmalate [RHEA:32287]
  Cofactors: [4Fe-4S] cluster
  Function: Catalyzes the isomerization between 2-isopropylmalate and 3-isopropylmalate, via the formation of 2-isopropylmaleate.
  Evidence for the pathway: by sequence model
Step 3 of 4: 3-isopropylmalate dehydrogenase, gene leuB, UniProt Q9EVI7, EC 1.1.1.85
  (2R,3S)-3-isopropylmalate + NAD(+) = 4-methyl-2-oxopentanoate + CO2 + NADH [RHEA:32271]
  Cofactors: Mg(2+), Mn(2+)
  Location: Cytoplasm
  Evidence for the pathway: by sequence model

Pathway: L-leucine biosynthesis (amino-acid biosynthesis) in Buchnera aphidicola subsp. Uroleucon sonchi.
